Ortholog: difficidin synthase DfnG
KEGG ortholog K25852
Symbol: dfnG
